Complex: CLN1-CDC28 kinase complex
Organism: Saccharomyces cerevisiae S288C
Complex Portal accession: CPX-1699
Also called: CDK1-CG11 complex

Cyclin-dependent protein kinase complex required for the control of the cell cycle at the G1/S (start) transition, controlling the trigger of post-Start processes such as spindle pole body duplication, and the initiation of DNA replication. CSK1 is required for activity of CLN-CDC28 complexes. The protein may also play a role in complex stability and substrate recognition.

Properties: CDKs have a two-lobed structure. The amino-terminal lobe contains beta-sheets, the carboxy-terminal lobe is rich in alpha-helices, and the active site is sandwiched in-between. In the cyclin-free, monomeric form the CDK catalytic cleft is closed by a region known as the T-loop, preventing enzymatic activity. Cyclin binding leads to a conformational change, enabling activation of catalytic activity.

Gene Ontology: cyclin-dependent protein serine/threonine kinase activity (GO:0004693); cyclin-dependent protein kinase holoenzyme complex (GO:0000307); regulation of cell cycle G1/S phase transition (GO:1902806)

Components:
1. CDC28 (Cyclin-dependent kinase 1, UniProt P00546)
2. CLN1 (G1/S-specific cyclin CLN1, UniProt P20437)
3. CKS1 (Cyclin-dependent kinases regulatory subunit, UniProt P20486)

EC: 2.7.11.22
Evidence: physical interaction evidence used in manual assertion (ECO:0000353); intact:EBI-392961